Pathway: hydrogen sulfide biosynthesis
Organism: Vibrio campbellii (strain ATCC BAA-1116)

Class: Sulfur metabolism

Sub-pathway: sulfite from sulfate
Step 1 of 3: Sulfate adenylyltransferase subunit 2, gene cysD (VIBHAR_00766), UniProt A7MWG4, EC 2.7.7.4
  sulfate + ATP + H(+) = adenosine 5'-phosphosulfate + diphosphate [RHEA:18133]
  Function: With CysN forms the ATP sulfurylase (ATPS) that catalyzes the adenylation of sulfate producing adenosine 5'-phosphosulfate (APS) and diphosphate, the first enzymatic step in sulfur assimilation pathway. APS synthesis involves the formation of a high-energy phosphoric-sulfuric acid anhydride bond driven by GTP hydrolysis by CysN coupled to ATP hydrolysis by CysD.
  Evidence for the pathway: by sequence model
Step 1 of 3: Sulfate adenylyltransferase subunit 1, gene cysN (VIBHAR_00767), UniProt A7MWE9, EC 2.7.7.4
  sulfate + ATP + H(+) = adenosine 5'-phosphosulfate + diphosphate [RHEA:18133]
  Function: With CysD forms the ATP sulfurylase (ATPS) that catalyzes the adenylation of sulfate producing adenosine 5'-phosphosulfate (APS) and diphosphate, the first enzymatic step in sulfur assimilation pathway. APS synthesis involves the formation of a high-energy phosphoric-sulfuric acid anhydride bond driven by GTP hydrolysis by CysN coupled to ATP hydrolysis by CysD.
  Evidence for the pathway: by sequence model
Step 3 of 3: Phosphoadenosine 5'-phosphosulfate reductase, gene cysH (VIBHAR_00003), UniProt A7MSZ6, EC 1.8.4.8
  [thioredoxin]-disulfide + sulfite + adenosine 3',5'-bisphosphate + 2 H(+) = [thioredoxin]-dithiol + 3'-phosphoadenylyl sulfate [RHEA:11724]
  Location: Cytoplasm
  Evidence for the pathway: by sequence model

Sub-pathway: hydrogen sulfide from sulfite (NADPH route)
Step 1 of 1: Sulfite reductase [NADPH] hemoprotein beta-component, gene cysI (VIBHAR_00004), UniProt A7MSZ7, EC 1.8.1.2
  hydrogen sulfide + 3 NADP(+) + 3 H2O = sulfite + 3 NADPH + 4 H(+) [RHEA:13801]
  Cofactors: siroheme, [4Fe-4S] cluster
  Function: Component of the sulfite reductase complex that catalyzes the 6-electron reduction of sulfite to sulfide. This is one of several activities required for the biosynthesis of L-cysteine from sulfate.
  Evidence for the pathway: by sequence model
